# NEK3
Type: protein
Organism: Homo sapiens
Identifier: P51956
Protein name: Serine/threonine-protein kinase Nek3

Curated causal relations that act on it:
1. NEK3 (Serine/threonine-protein kinase Nek3) down-regulates the activity of NEK3 by phosphorylation at Thr165 (FACTYVGtPYYVPPE).
  Evidence (PMID 27489110; in vitro): Autophosphorylation at Thr-165 is required for NEK3 kinase activity in vitro.